MNXR120699: reaction in the MetaNetX namespace

Reaction: triostin A dithiol + O2 = H2O2 + triostin A
Mass and charge balanced.
Compounds:
- triostin A dithiol (MNXM165196; metacycM:CPD-18549), C50H64N12O12S2, charge 0, SMILES CC(C)[C@H]1C(=O)OC[C@@H](NC(=O)C2=CN=C3C=CC=CC3=N2)C(=O)N[C@@H](C)C(=O)N(C)[C@H](CS)C(=O)N(C)[C@@H](C(C)C)C(=O)OC[C@@H](NC(=O)C2=CN=C3C=CC=CC3=N2)C(=O)N[C@@H](C)C(=O)N(C)[C@H](CS)C(=O)N1C
- O2 (MNXM735438; chebi:15379), O2, charge 0, SMILES O=O
- H2O2 (MNXM732620; chebi:16240), H2O2, charge 0, SMILES [H]OO[H]
- triostin A (MNXM740982; metacycM:CPD-18541), C50H62N12O12S2, charge 0, SMILES CC(C)[C@H]1C(=O)OC[C@@H](NC(=O)C2=CN=C3C=CC=CC3=N2)C(=O)N[C@@H](C)C(=O)N(C)[C@@H]2CSSC[C@H](C(=O)N1C)N(C)C(=O)[C@H](C)NC(=O)[C@H](NC(=O)C1=CN=C3C=CC=CC3=N1)COC(=O)[C@H](C(C)C)N(C)C2=O
EC numbers: 1.8.3

The same reaction in each source database:
- MetaCyc RXN-17156: triostin A dithiol + dioxygen => triostin A + hydrogen peroxide
- ModelSEED rxn46164: O2 + triostin A dithiol = H2O2 + triostin A
